BA’s protective effects against hPDLCs apoptosis via modulation of ER stress
Baicalin Alleviates LPS-Induced Apoptosis of Periodontal Ligament Cells Via Inhibiting Endoplasmic Reticulum Stress. Guliqihere Abulaiti, et al. Int Dent J. 2026 Feb;76(1). PMC12804022, F7

Schematic overview of BA’s protective effects against hPDLCs apoptosis via modulation of ER stress. BA protects hPDLCs from apoptosis primarily by regulating the PERK/eIF2α/ATF4/CHOP signalling pathway. Through inhibition of this ER stress-associated apoptotic cascade, BA reduces pro-apoptotic protein expression and maintains cell viability under inflammatory conditions

Possible Homo sapiens genes, matched automatically to the figure's text: EIF2A, ATF4, BAX
Possible Mus musculus genes, matched automatically to the figure's text: Eif2a, Atf4, Bax
